A KEGG ortholog group

[Reactions catalysed]
* 2-Dehydro-3,6-dideoxy-6-sulfo-D-galactonate <=> (2S)-3-Sulfolactaldehyde + Pyruvate (R13606)

[Pathways]
* Sulfoquinovose metabolism (map00566)

[Functional classification]
* Enzymes > 4. Lyases > 4.1  Carbon-carbon lyases > 4.1.2  Aldehyde-lyases > 4.1.2.67  this ortholog

The ortholog described above: 2-dehydro-3,6-dideoxy-6-sulfo-D-galactonate aldolase
KEGG ortholog K28733
Symbol: sfcE
EC: 4.1.2.67

[Cross-references]
* COG: COG3836

[References]
* Stewart AWE et al. Tandem sulfofucolytic-sulfolactate sulfolyase pathway for catabolism of the rare sulfosugar sulfofucose. mBio 16:e0184025 (2025) PMID:40823846
